EC 2.4.99.18: dolichyl-diphosphooligosaccharide-protein glycotransferase (BRENDA) (part 1 of 6)
Reaction: dolichyl diphosphooligosaccharide + [protein]-L-asparagine = dolichyl diphosphate + a glycoprotein with the oligosaccharide chain attached by N-beta-D-glycosyl linkage to a protein L-asparagine
Class: Transferases > Glycosyltransferases > Transferring other glycosyl groups
Synonyms: AglB, AglB-L, AlgB, asparagine N-glycosyltransferase, dolichyl-diphosphooligosaccharide--protein glycosyltransferase subunit OST2, dolichyldiphosphooligosaccharide-protein oligosaccharyltransferase, glycosyltransferase, dolichyldiphosphooligosaccharide-protein, glycosyltransferase, dolichylpyrophosphodiacetylchitobiose-protein, L.m.STT3, Lm STT3, oligomannosyltransferase, oligosaccharide transferase, oligosaccharyl transferase, oligosaccharyl transferase 16 kDa subunit, oligosaccharyl transferase subunit epsilon, oligosaccharyl transferase subunit OST2, oligosaccharyltransferase, oligosaccharyltransferase complex, oligosaccharyltransferase STT3, oligosaccharyltransferase, dolichyldiphosphoryloligosaccharide-protein, OST, OST-I, OST-II, OST-III, OST1, OST2, OST3, Ost3p, OST4, OST5, Ost6p, OSTC(I), OSTC(II), OSTC(III), OTase, PglB, PglB oligosaccharyltransferase, PglB1, PglL, PilO, STT3, STT3 protein, STT3-1, STT3-2, STT3-3, STT3-4, Swp1p, TbSTT3A, TbSTT3B, TbSTT3C, Wbp1p, yeast oligosaccharyl transferase
KEGG pathways: N-Glycan biosynthesis; Various types of N-glycan biosynthesis
MetaCyc pathways: protein N-glycosylation initial phase (eukaryotic)

Protein:
- Canis lupus familiaris, Drosophila melanogaster, Mus musculus, Oryctolagus cuniculus, Rattus norvegicus, Saccharomyces cerevisiae, Crithidia fasciculata, Leptomonas samueli, Strigomonas culicis, Trypanosoma cruzi, Gallus gallus, Sus scrofa, Homo sapiens, Campylobacter jejuni, Cryptococcus neoformans, Entamoeba histolytica, Trichomonas vaginalis, Haloferax volcanii, Pyrococcus furiosus, Neisseria meningitidis, Pseudomonas aeruginosa, Arabidopsis thaliana, Saccharomyces cerevisiae LY510-514, Trypanosoma brucei, no activity in Aeropyrum pernix, no activity in Methanopyrus kandleri, Leishmania major, Haloarcula marismortui, Halobacterium salinarum, Haloferax mediterranei, Haloferax volcanii DSM 3757, Methanococcus voltae, Oryza sativa [Kaplan 1987, Lee 1993, Bause 1979, Bosch 1988, Welply 1985, Kelleher 1992, Imperiali 1991, Welply 1983, Ronin 1981, Bause 1997, Karaoglu 2001, Karaoglu 1997, Kelleher 1997, Pathak 1997, Kumar 1998, Hardt 2001, Knauer 1999, Breuer 2001, Ufret 2000, Dempski 2004, Shibatani 2005, Chavan 2003, Kelleher 2003, Feldman 2005, Glover 2005]
- further papers [Kowarik 2006a, Schwarz 2005, Kelleher 2006, Chavan 2005, Kelleher 2007, Abu-Qarn 2006, Yan 2005, Castro 2006, Chavan 2006, Kowarik 2006b, Molinari 2008, Chen 2007, Igura 2008, Kohda 2007, Faridmoayer 2007, Yurist-Doutsch 2008, Kang 2008, Wilson 2008, Li 2008, Izquierdo 2009, Magidovich 2009, Spirig 2005, Nasab 2008, Schulz 2009a, Wacker 2006]
- further papers [Harada 2009, Gayen 2011, Mohorko 2011, Cohen-Rosenzweig 2014, Larkin 2013, Qin 2013]
- This UniProt-ID has been deleted; Leishmania major [Hese 2008]
- calf; Bos taurus [Bause 1983]
- hen; Gallus gallus [Das 1980, Kaplan 1987]
- pathogenic bacterium; Neisseria meningitidis [Faridmoayer 2008]
- wild-type strain X-2180-1A; Saccharomyces cerevisiae [Sharma 1981]
- yeast, strain X-2180-1B; Saccharomyces cerevisiae [Bosch 1988]
- A4FWA0; Methanococcus maripaludis C5 [Magidovich 2009]
- A4WLR5; Pyrobaculum arsenaticum [Magidovich 2009]
- A6VH10; Methanococcus maripaludis C7 [Magidovich 2009]
- A9A9N9; Methanococcus maripaludis C6 [Magidovich 2009]
- aglB (Q18GV3); Haloquadratum walsbyi [Magidovich 2009]
- aglB (Q3IPK0); Natronomonas pharaonis [Magidovich 2009]
- aglB (Q58920); Methanocaldococcus jannaschii [Magidovich 2009]
- aglB1 (O29918) (NBRC 100126, three AglB paralogues); Archaeoglobus fulgidus, Archaeoglobus fulgidus DSM 4306 [Matsumoto 2012]
- aglB1 (Q8U4D2); Pyrococcus furiosus [Igura 2007]
- aglB2 (O58981), aglB1 (O74088); Pyrococcus horikoshii [Magidovich 2009]
- aglB2 (Q8U3P6), aglB1 (Q8U4D2); Pyrococcus furiosus [Magidovich 2009]
- aglB3 (O29867); Archaeoglobus fulgidus [Matsumoto 2013]
- aglB3 (O29867), aglB1 (O29918), aglB2 (O30195) (aglB3 (O29867): putative oligosaccharyltransferase; aglB1 (O29918): putative oligosaccharyltransferase; aglB2 (O30195): putative oligosaccharyltransferase); Archaeoglobus fulgidus [Magidovich 2009]
- B0R4T2; Halobacterium salinarum [Magidovich 2009]
- B8D352; Desulfurococcus amylolyticus [Magidovich 2009]
- Cmaq_0438 (A8MBU0); Caldivirga maquilingensis [Magidovich 2009]
- Hbut_1205 (A2BM28); Hyperthermus butylicus [Magidovich 2009]
- Hlac_1062 (B9LMS1); Halorubrum lacusprofundi [Magidovich 2009]
- Igni_0016 (A8A8E8); Ignicoccus hospitalis [Magidovich 2009]
- Kcr_1056 (B1L5S3); Candidatus Korarchaeum cryptofilum [Magidovich 2009]
- LRC558 (Q0W803), LRC541 (Q0W817), LRC539 (Q0W818); Methanocella arvoryzae MRE50 [Magidovich 2009]
- MA_3754 (Q8TJM6), MA_3753 (Q8TJM7), MA_3752 (Q8TJM8), MA_1172 (Q8TRK3); Methanosarcina acetivorans [Magidovich 2009]
- Maeo_1409 (A6UWW3); Methanococcus aeolicus [Magidovich 2009]
- Mboo_0249 (A7I4W0), Mboo_1209 (A7I7L6); Methanoregula boonei [Magidovich 2009]
- Mbur_1579 (Q12VP3); Methanococcoides burtonii [Magidovich 2009]
- Memar_0175 (A3CRV9), Memar_2235 (A3CXQ8); Methanoculleus marisnigri [Magidovich 2009]
- Mevan_0735 (A6UQ69); Methanococcus vannielii [Magidovich 2009]
- Mhun_3066 (Q2FSJ2), Mhun_2859 (Q2FTM5), Mhun_3149 (Q2FUP2); Methanospirillum hungatei [Magidovich 2009]
- Mlab_0662 (A2SR78); Methanocorpusculum labreanum [Magidovich 2009]
- MM_2210 (Q8PUW8), MM_0647 (Q8PZ47), MM_0646 (Q8PZ48); Methanosarcina mazei [Magidovich 2009]
- MMP1424 (Q6LXC8); Methanococcus maripaludis S2 [Magidovich 2009]
- Mpal_0785 (B8GG73); Methanosphaerula palustris [Magidovich 2009]
- Msed_1805 (A4YHQ7); Metallosphaera sedula [Magidovich 2009]
- Msm_0716 (A5UL43); Methanobrevibacter smithii [Magidovich 2009]
- Msp_0368 (Q2NHD2); Methanosphaera stadtmanae [Magidovich 2009]
- MTH_1623 (O27660); Methanothermobacter thermautotrophicus str. Delta H [Magidovich 2009]
- Mthe_1164 (A0B8C2), Mthe_1498 (A0B996); Methanothrix thermoacetophila [Magidovich 2009]
- NEQ155 (Q74MN3); Nanoarchaeum equitans [Magidovich 2009]
- Nmar_0075 (A9A114); Nitrosopumilus maritimus [Magidovich 2009]
- OST1 (P41543), OST2 (P46964), OST3 (P48439), OST4 (Q99380), OST5 (Q92316), STT3 (P39007), WBP1 (P33767), SWP1 (Q02795) (P41543: dolichyl-diphosphooligosaccharide-protein glycosyltransferase subunit 1, P46964: dolichyl-diphosphooligosaccharide-protein glycosyltransferase subunit 2, P48439: dolichyl-diphosphooligosaccharide-protein glycosyltransferase subunit 3, Q99380: dolichyl-diphosphooligosaccharide-protein glycosyltransferase subunit 4, Q92316: dolichyl-diphosphooligosaccharide-protein glycosyltransferase subunit 5, P39007: dolichyl-diphosphooligosaccharide-protein glycosyltransferase subunit STT3 (catalytic subunit), P33767: dolichyl-diphosphooligosaccharide-protein glycosyltransferase subunit WBP1, Q02795: dolichyl-diphosphooligosaccharide-protein glycosyltransferase subunit SWP1); Saccharomyces cerevisiae, Saccharomyces cerevisiae ATCC 204508 [Mohanty 2020]
- OST2 (P46964); Saccharomyces cerevisiae [Sugiura 2006]
- OST3 (P48439); Saccharomyces cerevisiae [Knauer 1999]
- OST3 (P48439), OST6 (Q03723) (OST3 (P48439): isozyme Ost3p; OST6 (Q03723): isozyme Ost6p); Saccharomyces cerevisiae [Jamaluddin 2011]
- OST6 (Q03723) (dolichyl-diphosphooligosaccharide-protein glycosyltransferase subunit OST6); Saccharomyces cerevisiae [Schulz 2009b]
- PAB0974 (Q9UYP5), PAB1586 (Q9UZF5), PAB2202 (Q9V250); Pyrococcus abyssi [Magidovich 2009]
- PAE3030 (Q8ZTY7); Pyrobaculum aerophilum [Magidovich 2009]
- Pcal_0997 (A3MUV5); Pyrobaculum calidifontis [Magidovich 2009]
- pglB (Q5HTX9); Campylobacter jejuni [Maita 2010]
- pglB (Q9S4V7); Campylobacter jejuni [Li 2010]
- pglB1 (E1B265); Helicobacter pullorum [Jervis 2010]
- Pisl_0431 (A1RRM7); Pyrobaculum islandicum [Magidovich 2009]
- Q46FJ0, Q46FW5, Q46FW6; Methanosarcina barkeri [Magidovich 2009]
- Q6L0Y1; Picrophilus torridus [Magidovich 2009]
- Saci_1274 (Q4J9B4); Sulfolobus acidocaldarius [Magidovich 2009]
- Smar_0223 (A3DL26); Staphylothermus marinus [Magidovich 2009]
- SSO1052 (Q97Z77); Saccharolobus solfataricus [Magidovich 2009]
- ST0940 (Q973G2); Sulfurisphaera tokodaii [Magidovich 2009]
- STT3 (P39007); Saccharomyces cerevisiae [Huang 2010]
- STT3 (P39007) (dolichyl-diphosphooligosaccharide-protein glycosyltransferase subunit STT3); Saccharomyces cerevisiae [Spirig 1997]
- STT3A (P46977), OST4 (P0C6T2), TMEM258 (P61165), DAD1 (P61803), RPN1 (P04843), RPN2 (P04844), DDOST (P39656), OSTC (Q9NRP0), STT3B (Q8TCJ2) (STT3A (P46977), OST4 (P0C6T2), TMEM258 (P61165), DAD1 (P61803), RPN1 (P04843), RPN2 (P04844), DDOST (P39656), OSTC (Q9NRP0): oligosaccharyltransferase A complex (catalytic subunit). P46977: dolichyl-diphosphooligosaccharide-protein glycosyltransferase subunit STT3A. P0C6T2: dolichyl-diphosphooligosaccharide-protein glycosyltransferase subunit 4, P61165: transmembrane protein 258, P61803: dolichyl-diphosphooligosaccharide-protein glycosyltransferase subunit DAD1, P04843: dolichyl-diphosphooligosaccharide-protein glycosyltransferase subunit 1, P04844: dolichyl-diphosphooligosaccharide-protein glycosyltransferase subunit 2, P39656: dolichyl-diphosphooligosaccharide-protein glycosyltransferase 48 kDa subunit, Q9NRP0: oligosaccharyltransferase complex subunit OSTC; STT3B (Q8TCJ2), OST4 (P0C6T2), TMEM258 (P61165), DAD1 (P61803), RPN1 (P04843), RPN2 (P04844), DDOST (P39656), OSTC (Q9NRP0): oligosaccharyltransferase B complex. Q8TCJ2: dolichyl-diphosphooligosaccharide-protein glycosyltransferase subunit STT3B (catalytic subunit). P0C6T2: dolichyl-diphosphooligosaccharide-protein glycosyltransferase subunit 4, P61165: transmembrane protein 258, P61803: dolichyl-diphosphooligosaccharide-protein glycosyltransferase subunit DAD1, P04843: dolichyl-diphosphooligosaccharide-protein glycosyltransferase subunit 1, P04844: dolichyl-diphosphooligosaccharide-protein glycosyltransferase subunit 2, P39656: dolichyl-diphosphooligosaccharide-protein glycosyltransferase 48 kDa subunit, Q9NRP0: oligosaccharyltransferase complex subunit OSTC); Homo sapiens [Mohanty 2020, Ramirez 2019]
- STT3A (Q93ZY3); Arabidopsis thaliana [Koiwa 2003]
- Ta1136 (Q9HJ37); Thermoplasma acidophilum [Magidovich 2009]
- TK0810 (Q5JH70), TK1718 (Q5JJ26) (TK0810 (Q5JH70): syn. Pyrococcus kodakaraensis; TK1718 (Q5JJ26): syn. Pyrococcus kodakaraensis); Thermococcus kodakarensis [Magidovich 2009]
- Tneu_1689 (B1YAG2); Pyrobaculum neutrophilum [Magidovich 2009]
- TON_1820 (B6YVI6), TON_0775 (B6YVU0); Thermococcus onnurineus [Magidovich 2009]
- tot (Q5V4T7); Haloarcula marismortui [Magidovich 2009]
- tot (Q9HQP2); Halobacterium salinarum NRC-1 [Magidovich 2009]
- Tpen_0640 (A1RXW3); Thermofilum pendens [Magidovich 2009]
- TVG1271204 (Q979C6); Thermoplasma volcanium [Magidovich 2009]
- WBP1 (P33767), OST1 (P41543), OST2 (P46964), OST3 (P48439), SWP1 (Q02795), OST5 (Q92316), OST4 (Q99380); Saccharomyces cerevisiae [Lennarz 2007]
- WBP1 (P33767), Q02791, STT3 (P39007), OST1 (P41543), OST3 (P48439) (the enzyme consists of nine subunits. Five of them, Wbp1, Swp1, Stt3, Ost1, and Ost2, are essential for viability of the cell, whereas Ost4, Ost5, Ost3, and Ost6 are not essential but are required for maximal OST activity: Wbp1 (P33767 (SwissProt)), Swp1 (Q02795 (SwissProt)), Stt3 (P39007 (SwissProt)), Ost1 (P41543 (SwissProt)), Ost2 (P46964 (SwissProt)), Ost3 (P48439 (SwissProt)), Ost4 (Q99380 (SwissProt)), Ost5, and Ost6); Saccharomyces cerevisiae [Hese 2008, Nasab 2008]
- WBP1 (P33767), STT3 (P39007), OST1 (P41543), OST2 (P46964), OST3 (P48439), SWP1 (Q02795), OST6 (Q03723), OST5 (Q92316), OST4 (Q99380) (WBP1 (P33767): WBP1 beta-subunit; STT3 (P39007): STT3; OST1 (P41543): alpha-subunit OST1; OST2 (P46964): epsilon-subunit OST2; OST3 (P48439): gamma-subunit OST3; SWP1 (Q02795): SWP1 delta-subunit; OST6 (Q03723): OST6; OST5 (Q92316): OST5; OST4 (Q99380): OST4); Saccharomyces cerevisiae [Li 2005]

Natural substrates and products:
- PglB transfers a wide variety of saccharides; Campylobacter jejuni [Glover 2005]
- Pkc1p cascade controls N-glycosylation by regulation of Stt3p activity; Saccharomyces cerevisiae [Chavan 2003]
- deletion of stt3, the only component of the oligosaccharide transferase complex detected in archaea, does not affect cell viability, it appears that N-glycosylation is not essential in Haloferax volcanii; Haloferax volcanii [Abu-Qarn 2006]
- fine regulation of OTase activity is essential for normal cognitive-function development; Homo sapiens [Molinari 2008]
- it may be that the lumenal domain of Ost1p is involved in funneling the newly synthesized polypeptides into the active site on Stt3p for the glycosylation oligosaccharyl transferase reaction; Saccharomyces cerevisiae [Lennarz 2007]
- key enzyme of Campylobacter jejuni N-glycosylation system, transfers O-polysaccharides from a lipid carrier (undecaprenyl pyrophosphate) to an acceptor protein. PglB is the only protein of the bacterial N-glycosylation machinery both necessary and sufficient for the transfer; Campylobacter jejuni [Feldman 2005]
- oligosaccharyl transferase catalyzes the first committed step in N-linked protein glycosylation, a cotranslational process that occurs in the lumen of the endoplasmic reticulum; Saccharomyces cerevisiae [Dempski 2004]
- salt stress caused growth inhibition, aberrant root-tip morphology, and callose accumulation in cgl1, is observed in an ER oligosaccharyltransferase mutant, staurosporin and temperature sensitive 3a; Arabidopsis thaliana [Kang 2008]
- the STT3a subunit isoform mediates specific protein glycosylation steps that are necessary for cell cycle progression during osmotic stres adaption; Arabidopsis thaliana [Koiwa 2003]
- the enzyme catalyzes the key step of N-glycosylation of proteins in the endoplasmic reticulum by the hetero-oligomeric protein complex oligosaccharyltransferase. It transfers the lipid-linked core-oligosaccharide to selected Asn-X-Ser/Thr sequences of nascent polypeptide chains; Saccharomyces cerevisiae [Schwarz 2005]
- tight association of DAD1 with the active OST complex with specific interactions between the N-terminal domain of DAD1 and subunit OST48; Saccharomyces cerevisiae [Mohorko 2011]
- Campylobacter jejuni heptasaccharide bound to undecaprenyl diphosphate + pilin -> undecaprenyl diphosphate + glycosylated pilin (alpha-1,3-linked sugar, in vivo in Escherichia coli); Neisseria meningitidis [Faridmoayer 2008]
- dolichyl diphosphooligosaccharide + [protein]-L-asparagine -> dolichyl diphosphate + [protein]-L-asparagine-N-oligosaccharide (product: a glycoprotein with the oligosaccharide chain attached by N-beta-D-glycosyl linkage to a protein L-asparagine); Homo sapiens, Archaeoglobus fulgidus, Archaeoglobus fulgidus DSM 4306, Saccharomyces cerevisiae [Gayen 2011, Matsumoto 2012, Jamaluddin 2011]
- dolichyl diphosphooligosaccharide + [protein]-L-asparagine -> dolichyl diphosphate + [protein]-L-asparagine-N-oligosaccharide (transfer of a preassembled, uniform oligosaccharide (Glc3Man9GlcNAc2 in most eukaryotes) from the isoprenoid lipid carrier dolichol diphosphate to the side-chain amide group nitrogen of an asparagine residue contained in a N-X-S(T) sequon of the polypeptide substrate, where X can be any amino acid except proline, mechanism, overview; product: a glycoprotein with the oligosaccharide chain attached by N-beta-D-glycosyl linkage to a protein L-asparagine); Saccharomyces cerevisiae, Canis lupus familiaris [Mohorko 2011]
- dolichyl diphosphooligosaccharide + [protein]-L-asparagine -> dolichyl diphosphate + [protein]-L-asparagine-N-oligosaccharide (transfer of a preassembled, uniform oligosaccharide (Glc3Man9GlcNAc2 in most eukaryotes) from the isoprenoid lipid carrier dolichol pyrophosphate to the side-chain amide group nitrogen of an asparagine residue contained in a N-X-S(T) sequon of the polypeptide substrate, where X can be any amino acid except proline, mechanism, modeling, overview; product: a glycoprotein with the oligosaccharide chain attached by N-beta-D-glycosyl linkage to a protein L-asparagine); Homo sapiens [Mohorko 2011]
- dolichyl diphosphooligosaccharide + [protein]-L-asparagine -> dolichyl diphosphate + [protein]-N-oligosaccharidyl-L-asparagine; Leishmania major, Saccharomyces cerevisiae, Campylobacter jejuni [Hese 2008, Nasab 2008, Wacker 2006, Harada 2009]
- dolichyl diphosphooligosaccharide + [protein]-L-asparagine -> dolichyl diphosphate + [protein]-N-oligosaccharidyl-L-asparagine (PglB, the key enzyme of the Campylobacter jejuni N-glycosylation system, transfers O polysaccharide from a lipid carrier (undecaprenyl pyrophosphate) to an accept or protein. PglB is the only protein of the bacterial N-glycosylation machinery both necessary and sufficient for the transfer); Campylobacter jejuni [Feldman 2005]
- dolichyl diphosphooligosaccharide + [protein]-L-asparagine -> dolichyl diphosphate + [protein]-N-oligosaccharidyl-L-asparagine (asparagine-linked glycosylation is a common posttranslational modification of diverse secretory and membrane proteins in eukaryotes, where it is catalyzed by the multiprotein complex oligosaccharyltransferase. Eukaryotic oligosaccharyltransferase is a multifunctional enzyme that acts at the crossroads of protein modification and protein folding); Saccharomyces cerevisiae [Schulz 2009b]
- dolichyl diphosphooligosaccharide + [protein]-L-asparagine -> dolichyl diphosphate + [protein]-N-oligosaccharidyl-L-asparagine (oligosaccharyl transferase (OT) is a multisubunit enzyme that catalyzes N-linked glycosylation of nascent polypeptides in the lumen of the endoplasmic reticulum); Saccharomyces cerevisiae [Huang 2010]
- dolichyl diphosphooligosaccharide + [protein]-L-asparagine -> dolichyl diphosphate + [protein]-N-oligosaccharidyl-L-asparagine (oligosaccharyltransferase complex catalyzes the transfer of a lipid-linked core oligosaccharide onto asparagine residues of nascent polypeptide chains in the lumen of the endoplasmic reticulum); Saccharomyces cerevisiae [Spirig 2005]
- dolichyl diphosphooligosaccharide + [protein]-L-asparagine -> dolichyl diphosphate + a glycoprotein with the oligosaccharide chain attached by N-beta-D-glycosyl linkage to a protein L-asparagine; Haloarcula marismortui, Halobacterium salinarum, Haloferax volcanii, Haloferax mediterranei, Haloferax volcanii DSM 3757, Oryza sativa [Cohen-Rosenzweig 2014, Qin 2013]
- dolichyl diphosphooligosaccharide + protein L-asparagine -> dolichyl disphosphate + protein with oligosaccharide attached to protein L-asparagine; Saccharomyces cerevisiae, Trypanosoma brucei, Campylobacter jejuni, Campylobacter jejuni RM1221 [Huang 2010, Izquierdo 2009, Maita 2010]
- Escherichia coli group 1 K30 capsule antigen bound to undecaprenyl diphosphate + pilin -> undecaprenyl diphosphate + glycosylated pilin (in vivo in Escherichia coli); Neisseria meningitidis [Faridmoayer 2008]
- Escherichia coli O16 antigen bound to undecaprenyl diphosphate + pilin -> undecaprenyl diphosphate + glycosylated pilin (alpha-1,6-linked Glc with GlcNAc, in vivo in Escherichia coli); Neisseria meningitidis [Faridmoayer 2008]
- Escherichia coli O2 antigen bound to undecaprenyl diphosphate + pilin -> undecaprenyl diphosphate + glycosylated pilin (rhamnose beta-1,4-linked sugar, in vivo in Escherichia coli); Neisseria meningitidis [Faridmoayer 2008]
- Escherichia coli O7 antigen bound to undecaprenyl diphosphate + pilin -> undecaprenyl diphosphate + glycosylated pilin (beta-1,3-linked sugar, in vivo in Escherichia coli); Neisseria meningitidis [Faridmoayer 2008]

References:
[Das 1980] Das, R.C.; Heath, E.C. Dolichyldiphosphoryloligosaccharide-protein oligosaccharyltransferase; solubilization, purification, and properties (1980), Proc. Natl. Acad. Sci. USA, 77, 3811-3815.
[Kaplan 1987] Kaplan, H.A.; Welply, J.K.; Lennarz, W.J. Oligosaccharyl transferase: the central enzyme in the pathway of glycoprotein assembly (1987), Biochim. Biophys. Acta, 906, 161-173.
[Lee 1993] Lee, J.; Coward, J.K. Oligosaccharyltransferase: synthesis and use of deuterium-labeled peptide substrates as mechanistic probes (1993), Biochemistry, 32, 6794-6801.
[Bause 1979] Bause, E. Studies on the acceptor specificity of asparagine-N-glycosyl-transferase from rat liver (1979), FEBS Lett., 103, 296-299.
[Bosch 1988] Bosch, M.; Trombetta, S.; Engstrom, U.; Parodi, A.J. Characterization of dolichol diphosphate oligosaccharide: protein oligosaccharyltransferase and glycoprotein-processing glucosidases occurring in trypanosomatid protozoa (1988), J. Biol. Chem., 263, 17360-17365.
[Bause 1983] Bause, E. Active-site-directed inhibition of asparagine N-glycosyltransferases with epoxy-peptide derivatives (1983), Biochem. J., 209, 323-330.
[Welply 1985] Welply, J.K.; Shenbagamurthi, P.; Naider, F.; Park, H.R.; Lennarz, W.J. Active site-directed photoaffinity labeling and partial characterization of oligosaccharyltransferase (1985), J. Biol. Chem., 260, 6459-6465.
[Kelleher 1992] Kelleher, D.J.; Kreibich, G.; Gilmore, R. Oligosaccharyltransferase activity is associated with a protein complex composed of ribophorins I and II and a 48 kd protein (1992), Cell, 69, 55-65.
[Imperiali 1991] Imperiali, B.; Shannon, K.L. Differences between Asn-Xaa-Thr-containing peptides: a comparison of solution conformation and substrate behavior with oligosaccharyltransferase (1991), Biochemistry, 30, 4374-4380.
[Welply 1983] Welply, J.K.; Shenbagamurthi, P.; Lennarz, W.J.; Naider, F. Substrate recognition by oligosaccharyltransferase. Studies on glycosylation of modified Asn-X-Thr/Ser tripeptides (1983), J. Biol. Chem., 258, 11856-11863.
[Ronin 1981] Ronin, C.; Granier, C.; Caseti, C.; Bouchilloux, S.; van Rietschoten, J. Synthetic substrates for thyroid oligosaccharide transferase. Effects of peptide chain length and modifications in the Asn-Xaa-Thr-region (1981), Eur. J. Biochem., 118, 159-164.
[Sharma 1981] Sharma, C.B.; Lehle, L.; Tanner, W. N-Glycosylation of yeast proteins. Characterization of the solubilized oligosaccharyl transferase (1981), Eur. J. Biochem., 116, 101-108.
[Bause 1997] Bause, E.; Wesemann, M.; Bartoschek, A.; Breuer, W. Epoxyethylglycyl peptides as inhibitors of oligosaccharyltransferase: double-labelling of the active site (1997), Biochem. J., 322, 95-102.
[Karaoglu 2001] Karaoglu, D.; Kelleher, D.J.; Gilmore, R. Allosteric regulation provides a molecular mechanism for preferential utilization of the fully assembled dolichol-linked oligosaccharide by the yeast oligosaccharyltransferase (2001), Biochemistry, 40, 12193-12206.
[Karaoglu 1997] Karaoglu, D.; Kelleher, D.J.; Gilmore, R. The highly conserved Stt3 protein is a subunit of the yeast oligosaccharyltransferase and forms a subcomplex with Ost3p and Ost4p (1997), J. Biol. Chem., 272, 32513-32520.
[Kelleher 1997] Kelleher, D.J.; Gilmore, R. DAD1, the defender against apoptotic cell death, is a subunit of the mammalian oligosaccharyltransferase (1997), Proc. Natl. Acad. Sci. USA, 94, 4994-4999.
[Pathak 1997] Pathak, R.; Imperiali, B. A dual affinity tag on the 64-kDa Nlt1p subunit allows the rapid characterization of mutant yeast oligosaccharyl transferase complexes (1997), Arch. Biochem. Biophys., 338, 1-6.
[Kumar 1998] Kumar, V.; Heinemann, F.S.; Ozols, J. Interleukin-2 induces N-glycosylation in T-cells: characterization of human lymphocyte oligosaccharyltransferase (1998), Biochem. Biophys. Res. Commun., 247, 524-529.
[Hardt 2001] Hardt, B.; Aparicio, R.; Bause, E. The oligosaccharyltransferase complex from pig liver: cDNA cloning, expression and functional characterisation (2001), Glycoconj. J., 17, 767-779.
[Knauer 1999] Knauer, R.; Lehle, L. The oligosaccharyltransferase complex from yeast (1999), Biochim. Biophys. Acta, 1426, 259-273.
[Breuer 2001] Breuer, W.; Klein, R.A.; Hardt, B.; Bartoschek, A.; Bause, E. Oligosaccharyltransferase is highly specific for the hydroxy amino acid in Asn-Xaa-Thr/Ser (2001), FEBS Lett., 501, 106-110.
[Ufret 2000] Ufret, M.d.L.; Imperiali, B. Probing the extended binding determinants of oligosaccharyl transferase with synthetic inhibitors of asparagine-linked glycosylation (2000), Bioorg. Med. Chem. Lett., 10, 281-284.
[Dempski 2004] Dempski, R.E., Jr.; Imperiali, B. Heterologous expression and biophysical characterization of soluble oligosaccharyl transferase subunits (2004), Arch. Biochem. Biophys., 431, 63-70.
[Shibatani 2005] Shibatani, T.; David, L.L.; McCormack, A.L.; Frueh, K.; Skach, W.R. Proteomic analysis of mammalian oligosaccharyltransferase reveals multiple subcomplexes that contain Sec61, TRAP, and two potential new subunits (2005), Biochemistry, 44, 5982-5992.
[Chavan 2003] Chavan, M.; Rekowicz, M.; Lennarz, W. Insight into functional aspects of Stt3p, a subunit of the oligosaccharyl transferase. Evidence for interaction of the N-terminal domain of Stt3p with the protein kinase C cascade (2003), J. Biol. Chem., 278, 51441-51447.
[Li 2005] Li, G.; Yan, Q.; Nita-Lazar, A.; Haltiwanger, R.S.; Lennarz, W.J. Studies on the N-glycosylation of the subunits of oligosaccharyl transferase in Saccharomyces cerevisiae (2005), J. Biol. Chem., 280, 1864-1871.
[Kelleher 2003] Kelleher, D.J.; Karaoglu, D.; Mandon, E.C.; Gilmore, R. Oligosaccharyltransferase isoforms that contain different catalytic STT3 subunits have distinct enzymatic properties (2003), Mol. Cell, 12, 101-111.
[Koiwa 2003] Koiwa, H.; Li, F.; McCully, M.G.; Mendoza, I.; Koizumi, N.; Manabe, Y.; Nakagawa, Y.; Zhu, J.; Rus, A.; Pardo, J.M.; Bressan, R.A.; Hasegawa, P.M. The STT3a subunit isoform of the Arabidopsis oligosaccharyltransferase controls adaptive responses to salt/osmotic stress (2003), Plant Cell, 15, 2273-2284.
[Feldman 2005] Feldman, M.F.; Wacker, M.; Hernandez, M.; Hitchen, P.G.; Marolda, C.L.; Kowarik, M.; Morris, H.R.; Dell, A.; Valvano, M.A.; Aebi, M. Engineering N-linked protein glycosylation with diverse O antigen lipopolysaccharide structures in Escherichia coli (2005), Proc. Natl. Acad. Sci. USA, 102, 3016-3021.
[Sugiura 2006] Sugiura, M.; Takagi, H. Yeast cell death caused by mutation of the OST2 gene encoding the epsilon-subunit of Saccharomyces cerevisiae oligosaccharyltransferase (2006), Biosci. Biotechnol. Biochem., 70, 1234-1241.
[Glover 2005] Glover, K.J.; Weerapana, E.; Numao, S.; Imperiali, B. Chemoenzymatic synthesis of glycopeptides with PglB, a bacterial oligosaccharyl transferase from Campylobacter jejuni (2005), Chem. Biol., 12, 1311-1315.
[Kowarik 2006a] Kowarik, M.; Young, N.M.; Numao, S.; Schulz, B.L.; Hug, I.; Callewaert, N.; Mills, D.C.; Watson, D.C.; Hernandez, M.; Kelly, J.F.; Wacker, M.; Aebi, M. Definition of the bacterial N-glycosylation site consensus sequence (2006), EMBO J., 25, 1957-1966.
[Schwarz 2005] Schwarz, M.; Knauer, R.; Lehle, L. Yeast oligosaccharyltransferase consists of two functionally distinct sub-complexes, specified by either the Ost3p or Ost6p subunit (2005), FEBS Lett., 579, 6564-6568.
[Kelleher 2006] Kelleher, D.J.; Gilmore, R. An evolving view of the eukaryotic oligosaccharyltransferase (2006), Glycobiology, 16, 47R-62R.
[Chavan 2005] Chavan, M.; Yan, A.; Lennarz, W.J. Subunits of the translocon interact with components of the oligosaccharyl transferase complex (2005), J. Biol. Chem., 280, 22917-22924.
[Kelleher 2007] Kelleher, D.J.; Banerjee, S.; Cura, A.J.; Samuelson, J.; Gilmore, R. Dolichol-linked oligosaccharide selection by the oligosaccharyltransferase in protist and fungal organisms (2007), J. Cell Biol., 177, 29-37.
[Abu-Qarn 2006] Abu-Qarn, M.; Eichler, J. Protein N-glycosylation in Archaea: defining Haloferax volcanii genes involved in S-layer glycoprotein glycosylation (2006), Mol. Microbiol., 61, 511-525.
[Yan 2005] Yan, A.; Wu, E.; Lennarz, W.J. Studies of yeast oligosaccharyl transferase subunits using the split-ubiquitin system: topological features and in vivo interactions (2005), Proc. Natl. Acad. Sci. USA, 102, 7121-7126.
[Castro 2006] Castro, O.; Movsichoff, F.; Parodi, A.J. Preferential transfer of the complete glycan is determined by the oligosaccharyltransferase complex and not by the catalytic subunit (2006), Proc. Natl. Acad. Sci. USA, 103, 14756-14760.
[Chavan 2006] Chavan, M.; Chen, Z.; Li, G.; Schindelin, H.; Lennarz, W.J.; Li, H. Dimeric organization of the yeast oligosaccharyl transferase complex (2006), Proc. Natl. Acad. Sci. USA, 103, 8947-8952.
[Kowarik 2006b] Kowarik, M.; Numao, S.; Feldman, M.F.; Schulz, B.L.; Callewaert, N.; Kiermaier, E.; Catrein, I.; Aebi, M. N-linked glycosylation of folded proteins by the bacterial oligosaccharyltransferase (2006), Science, 314, 1148-1150.
[Lennarz 2007] Lennarz, W.J. Studies on oligosaccharyl transferase in yeast (2007), Acta Biochim. Pol., 54, 673-677.
[Igura 2007] Igura, M.; Maita, N.; Obita, T.; Kamishikiryo, J.; Maenaka, K.; Kohda, D. Purification, crystallization and preliminary X-ray diffraction studies of the soluble domain of the oligosaccharyltransferase STT3 subunit from the thermophilic archaeon Pyrococcus furiosus (2007), Acta Crystallogr. Sect. F, 63, 798-801.
[Molinari 2008] Molinari, F.; Foulquier, F.; Tarpey, P.S.; Morelle, W.; Boissel, S.; Teague, J.; Edkins, S.; Futreal, P.A.; Stratton, M.R.; Turner, G.; Matthijs, G.; Gecz, J.; Munnich, A.; Colleaux, L. Oligosaccharyltransferase-subunit mutations in nonsyndromic mental retardation (2008), Am. J. Hum. Genet., 82, 1150-1157.
[Chen 2007] Chen, M.M.; Glover, K.J.; Imperiali, B. From peptide to protein: comparative analysis of the substrate specificity of N-linked glycosylation in C. jejuni (2007), Biochemistry, 46, 5579-5585.
[Igura 2008] Igura, M.; Maita, N.; Kamishikiryo, J.; Yamada, M.; Obita, T.; Maenaka, K.; Kohda, D. Structure-guided identification of a new catalytic motif of oligosaccharyltransferase (2008), EMBO J., 27, 234-243.
[Kohda 2007] Kohda, D.; Yamada, M.; Igura, M.; Kamishikiryo, J.; Maenaka, K. New oligosaccharyltransferase assay method (2007), Glycobiology, 17, 1175-1182.
[Faridmoayer 2007] Faridmoayer, A.; Fentabil, M.A.; Mills, D.C.; Klassen, J.S.; Feldman, M.F. Functional characterization of bacterial oligosaccharyltransferases involved in O-linked protein glycosylation (2007), J. Bacteriol., 189, 8088-8098.
[Yurist-Doutsch 2008] Yurist-Doutsch, S.; Abu-Qarn, M.; Battaglia, F.; Morris, H.R.; Hitchen, P.G.; Dell, A.; Eichler, J. AglF, aglG and aglI, novel members of a gene island involved in the N-glycosylation of the Haloferax volcanii S-layer glycoprotein (2008), Mol. Microbiol., 69, 1234-1245.
[Kang 2008] Kang, J.S.; Frank, J.; Kang, C.H.; Kajiura, H.; Vikram, M.; Ueda, A.; Kim, S.; Bahk, J.D.; Triplett, B.; Fujiyama, K.; Lee, S.Y.; von Schaewen, A.; Koiwa, H. Salt tolerance of Arabidopsis thaliana requires maturation of N-glycosylated proteins in the Golgi apparatus (2008), Proc. Natl. Acad. Sci. USA, 105, 5933-5938.
[Wilson 2008] Wilson, C.M.; Roebuck, Q.; High, S. Ribophorin I regulates substrate delivery to the oligosaccharyltransferase core (2008), Proc. Natl. Acad. Sci. USA, 105, 9534-9539.
[Li 2008] Li, H.; Chavan, M.; Schindelin, H.; Lennarz, W.J.; Li, H. Structure of the oligosaccharyl transferase complex at 12.ANG. resolution (2008), Structure, 16, 432-440.
[Li 2010] Li, L.; Woodward, R.; Ding, Y.; Liu, X.W.; Yi, W.; Bhatt, V.S.; Chen, M.; Zhang, L.W.; Wang, P.G. Overexpression and topology of bacterial oligosaccharyltransferase PglB (2010), Biochem. Biophys. Res. Commun., 394, 1069-1074.
[Huang 2010] Huang, C.; Mohanty, S.; Banerjee, M. A novel method of production and biophysical characterization of the catalytic domain of yeast oligosaccharyl transferase (2010), Biochemistry, 49, 1115-1126.
[Izquierdo 2009] Izquierdo, L.; Schulz, B.L.; Rodrigues, J.A.; Guether, M.L.; Procter, J.B.; Barton, G.J.; Aebi, M.; Ferguson, M.A. Distinct donor and acceptor specificities of Trypanosoma brucei oligosaccharyltransferases (2009), EMBO J., 28, 2650-2661.
[Magidovich 2009] Magidovich, H.; Eichler, J. Glycosyltransferases and oligosaccharyltransferases in Archaea: putative components of the N-glycosylation pathway in the third domain of life (2009), FEMS Microbiol. Lett., 300, 122-130.
[Spirig 2005] Spirig, U.; Bodmer, D.; Wacker, M.; Burda, P.; Aebi, M. The 3.4-kDa Ost4 protein is required for the assembly of two distinct oligosaccharyltransferase complexes in yeast (2005), Glycobiology, 15, 1396-1406.
[Hese 2008] Hese, K.; Otto, C.; Routier, F.H.; Lehle, L. The yeast oligosaccharyltransferase complex can be replaced by STT3 from Leishmania major (2008), Glycobiology, 19, 160-171.
[Jervis 2010] Jervis, A.J.; Langdon. R.; Hitchen, P.; Lawson, A.J.; Wood, A.; Fothergill, J.L.; Morris, H.R.; Dell, A.; Wren, B.; Linton, D. Characterization of N-linked protein glycosylation in Helicobacter pullorum (2010), J. Bacteriol., 192, 5228-5236.
[Faridmoayer 2008] Faridmoayer, A.; Fentabil, M.A.; Haurat, M.F.; Yi, W.; Woodward, R.; Wang, P.G.; Feldman, M.F. Extreme substrate promiscuity of the Neisseria oligosaccharyl transferase involved in protein O-glycosylation (2008), J. Biol. Chem., 283, 34596-34604.
[Maita 2010] Maita, N.; Nyirenda, J.; Igura, M.; Kamishikiryo, J.; Kohda, D. Comparative structural biology of eubacterial and archaeal oligosaccharyltransferases (2010), J. Biol. Chem., 285, 4941-4950.
[Nasab 2008] Nasab, F.P.; Schulz, B.L.; Gamarro, F.; Parodi, A.J.; Aebi, M. All in one: Leishmania major STT3 proteins substitute for the whole oligosaccharyltransferase complex in Saccharomyces cerevisiae (2008), Mol. Biol. Cell, 19, 3758-3768.
[Schulz 2009a] Schulz, B.L.; Aebi, M. Analysis of glycosylation site occupancy reveals a role for Ost3p and Ost6p in site-specific N-glycosylation efficiency (2009), Mol. Cell. Proteomics, 8, 357-364.
[Spirig 1997] Spirig, U.; Glavas, M.; Bodmer, D.; Reiss, G.; Burda, P.; Lippuner, V.; te Heesen, S.; Aebi, M. The STT3 protein is a component of the yeast oligosaccharyltransferase complex (1997), Mol. Gen. Genet., 256, 628-637.
[Wacker 2006] Wacker, M.; Feldman, M.F.; Callewaert, N.; Kowarik, M.; Clarke, B.R.; Pohl, N.L.; Hernandez, M.; Vines, E.D.; Valvano, M.A.; Whitfield, C.; Aebi, M. Substrate specificity of bacterial oligosaccharyltransferase suggests a common transfer mechanism for the bacterial and eukaryotic systems (2006), Proc. Natl. Acad. Sci. USA, 103, 7088-7093.
[Schulz 2009b] Schulz, B.L.; Stirnimann, C.U.; Grimshaw, J.P.; Brozzo, M.S.; Fritsch, F.; Mohorko, E.; Capitani, G.; Glockshuber, R.; Grütter, M.G.; Aebi, M. Oxidoreductase activity of oligosaccharyltransferase subunits Ost3p and Ost6p defines site-specific glycosylation efficiency (2009), Proc. Natl. Acad. Sci. USA, 106, 11061-11066.
[Harada 2009] Harada, Y.; Li, H.; Li, H.; Lennarz, W.J. Oligosaccharyltransferase directly binds to ribosome at a location near the translocon-binding site (2009), Proc. Natl. Acad. Sci. USA, 106, 6945-6949.
[Gayen 2011] Gayen, S.; Kang, C. Solution structure of a human minimembrane protein Ost4, a subunit of the oligosaccharyltransferase complex (2011), Biochem. Biophys. Res. Commun., 409, 572-576.
[Matsumoto 2012] Matsumoto, S.; Igura, M.; Nyirenda, J.; Matsumoto, M.; Yuzawa, S.; Noda, N.; Inagaki, F.; Kohda, D. Crystal structure of the C-terminal globular domain of oligosaccharyltransferase from Archaeoglobus fulgidus at 1.75 A resolution (2012), Biochemistry, 51, 4157-4166.
[Mohorko 2011] Mohorko, E.; Glockshuber, R.; Aebi, M. Oligosaccharyltransferase: the central enzyme of N-linked protein glycosylation (2011), J. Inherit. Metab. Dis., 34, 869-878.
[Jamaluddin 2011] Jamaluddin, M.F.; Bailey, U.M.; Tan, N.Y.; Stark, A.P.; Schulz, B.L. Polypeptide binding specificities of Saccharomyces cerevisiae oligosaccharyltransferase accessory proteins Ost3p and Ost6p (2011), Protein Sci., 20, 849-855.
[Matsumoto 2013] Matsumoto, S.; Shimada, A.; Kohda, D. Crystal structure of the C-terminal globular domain of the third paralog of the Archaeoglobus fulgidus oligosaccharyltransferases (2013), BMC Struct. Biol., 13, 11.
[Cohen-Rosenzweig 2014] Cohen-Rosenzweig, C.; Guan, Z.; Shaanan, B.; Eichler, J. Substrate promiscuity: AglB, the archaeal oligosaccharyltransferase, can process a variety of lipid-linked glycans (2014), Appl. Environ. Microbiol., 80, 486-496.
[Larkin 2013] Larkin, A.; Chang, M.M.; Whitworth, G.E.; Imperiali, B. Biochemical evidence for an alternate pathway in N-linked glycoprotein biosynthesis (2013), Nat. Chem. Biol., 9, 367-373.
[Qin 2013] Qin, C.; Li, Y.; Gan, J.; Wang, W.; Zhang, H.; Liu, Y.; Wu, P. OsDGL1, a homolog of an oligosaccharyltransferase complex subunit, is involved in N-glycosylation and root development in rice (2013), Plant Cell Physiol., 54, 129-137.
[Mohanty 2020] Mohanty, S.; Chaudhary, B.P.; Zoetewey, D. Structural insight into the mechanism of N-linked glycosylation by oligosaccharyltransferase (2020), Biomolecules, 10, 624 .
[Ramirez 2019] Ramirez, A.S.; Kowal, J.; Locher, K.P. Cryo-electron microscopy structures of human oligosaccharyltransferase complexes OST-A and OST-B (2019), Science, 366, 1372-1375 .